Causal activity model. Organism: Homo sapiens.

1. aspartic-type endopeptidase activity, enabled by REN [direct assay: PMID 12045255]
   input: AGT [PMID 12045255]
   occurs in: extracellular region [PMID 12045255]
   part of: angiotensin maturation [PMID 12045255]
   directly positively regulates (+) step 2 (ACE peptidyl-dipeptidase activity) [direct assay: PMID 12045255]
2. peptidyl-dipeptidase activity, enabled by ACE [direct assay: PMID 11432860, PMID 1320019]
   input: AGT [PMID 11432860, PMID 1320019]
   occurs in: extracellular region [PMID 11274151]
   part of: angiotensin maturation [PMID 11432860, PMID 1320019]
   is causally upstream of, positive effect (+) step 3 (AGT hormone activity) [direct assay: PMID 11432860, PMID 1320019]
3. hormone activity, enabled by AGT [direct assay: PMID 1567413]
   input: AGTR1 [PMID 1567413]
   occurs in: extracellular region [PMID 4300938]
   part of: maintenance of blood vessel diameter homeostasis by renin-angiotensin [PMID 1567413]
   directly positively regulates (+) step 4 (AGTR1 angiotensin type I receptor activity) [direct assay: PMID 32079768]
4. angiotensin type I receptor activity, enabled by AGTR1 [direct assay: PMID 30639100, PMID 32079768]
   input: AGT [PMID 32079768]
   occurs in: plasma membrane [PMID 1378723]
   part of: angiotensin-activated signaling pathway (part of maintenance of blood vessel diameter homeostasis by renin-angiotensin) [PMID 1567413]

Gene products: ACE, AGT, AGTR1, REN

Model: Renin-angiotensin pathway (Human)